ITGBL1 (Homo sapiens): relations recorded in Comparative Toxicogenomics Database
Gene-to-gene relations here were derived automatically, often by joining two papers through a shared chemical. They need not mean that one gene acts on the other.

ITGBL1 has its expression controlled by TGFB1 [PMID 30165855].
ITGBL1 is affected by 17beta-estradiol [PMID 17404688, 20660070, 21795739, 30165855]; Aflatoxin B2 alpha [PMID 30157460]; Arsenic Trioxide [PMID 26705709]; Copper [PMID 20971185]; Resveratrol [PMID 23557933]; T-2 toxin [PMID 31863870]; aflatoxin B1 [PMID 27153756, 30157460]; benzo[a]pyrene [PMID 27901495, 30157460]; bisphenol A [PMID 25047013, 25181051, 30816183, 31601247, 33243503, 34947998]; calcitriol [PMID 26485663]; deoxynivalenol [PMID 31863870, 35307453]; folic acid [PMID 21867686]; fulvestrant [PMID 31601247]; ibuprofen [PMID 17070997]; methotrexate [PMID 24657277]; nickel atom [PMID 24768652, 25583101]; potassium chromate [PMID 22714537]; progesterone [PMID 17404688, 20660070, 21795739]; propanal [PMID 26079696]; rifampicin [PMID 24552687]; rofecoxib [PMID 17070997]; silicon dioxide [PMID 25895662]; simvastatin [PMID 17428261]; triadimefon [PMID 26705709].